Organism: Mus musculus
Source: CORUM 5.0

Subunits:
- Jaml
- Pik3cd
- Pik3r1

Complex: Jaml-Pik3cd-Pik3r1 complex